2-nonaprenyl-3-methyl-6-methoxy-1,4-benzoquinone (cpd16764) in ModelSEED biochemistry

formula C53H80O3, charge 0; SMILES COC1=CC(=O)C(C)=C(C/C=C(\C)CC/C=C(\C)CC/C=C(\C)CC/C=C(\C)CC/C=C(\C)CC/C=C(\C)CC/C=C(\C)CC/C=C(\C)CCC=C(C)C)C1=O; InChIKey XLPIHYMHOSPCOZ-IQSNHBBHSA-N

MetaCyc CPD-11662

Formed in:
- S-Adenosyl-L-methionine + 2-nonaprenyl-6-methoxy-1,4-benzoquinone <=> S-Adenosyl-homocysteine + H+ + 2-nonaprenyl-3-methyl-6-methoxy-1,4-benzoquinone (rxn12879)
Consumed in:
- O2 + 2-nonaprenyl-3-methyl-6-methoxy-1,4-benzoquinone => 3-Demethylubiquinone-9 (rxn12880)
- NADPH + H+ + 2-nonaprenyl-3-methyl-6-methoxy-1,4-benzoquinone => NADP + 2-nonaprenyl-3-methyl-6-methoxy-1,4-benzoquinol (rxn36792, EC 1.6.5.2)
- NADH + H+ + 2-nonaprenyl-3-methyl-6-methoxy-1,4-benzoquinone => NAD + 2-nonaprenyl-3-methyl-6-methoxy-1,4-benzoquinol (rxn36793, EC 1.6.5.2)